Pathway figure: Canonical and con-canonical TGFB signaling
Paper: Decoding clinical diversity in monogenic TGFBR1 and TGFBR2 mutations: insights into the interplay of molecular mechanisms and hypomorphicity. Fadia Abu-Sailik, et al. Front Cell Dev Biol. 2025;13(NA). PMC12222301, F1
Text mining of the figure suggests these Homo sapiens genes: TGFBR2, TGFBR1, SRC, RHOA, MTOR, GRB2, SMURF1, SMAD2, SMAD3, SMAD4, SMAD7, SMAD6

Caption: Schematic illustration of canonical and con-canonical TGFβ signaling. Upon ligand binding, TGFBR2 phosphorylates and activates TGFBR1 at specific serine and threonine residues, stabilizing their heterotetrameric structure. Activated TGFBR1 receptors then phosphorylate R-Smads (Smad2 and Smad3), which dimerize and bind to Smad4 to form a trimeric complex. This complex moves to the nucleus and regulates gene expression with other transcription factors. Inhibitory Smads (Smad6 and Smad7) negatively regulate this pathway by preventing R-Smad/Smad4 complex formation and recruiting Smurf1/2, promoting receptor degradation through ubiquitination. On the other hand, TGFBR2 is phosphorylated by SRC, enabling the recruitment of GRB2 and ShcA to activate MAPK signaling. Similarly, TGFBR1 phosphorylates ShcA, forming a ShcA/GRB2/SOS complex that activates Ras, leading to the activation of the MAPK pathway. This figure was generated by Biorender
